MNXR137487: Cyclopropylation-1-for-keto-meroacid-1

Reaction: S-adenosyl-L-homocysteine + cis-cyclopropane-keto-meroacid-1-ACP = S-adenosyl-L-methionine + keto-meroacid-3-ACP
Not balanced or not checked.
Compounds:
- S-adenosyl-L-homocysteine (MNXM1102167; chebi:57856), C14H20N6O5S, charge 0, SMILES NC1=NC=NC2=C1N=CN2[C@@H]1O[C@H](CSCC[C@H]([NH3+])C(=O)[O-])[C@@H](O)[C@H]1O
- cis-cyclopropane-keto-meroacid-1-ACP (MNXM11064; seedM:cpd16939)
- S-adenosyl-L-methionine (MNXM1363767; chebi:59789), C15H23N6O5S, charge 1, SMILES C[S+](CC[C@H]([NH3+])C(=O)[O-])C[C@H]1O[C@@H](N2C=NC3=C2N=CN=C3N)[C@H](O)[C@@H]1O
- keto-meroacid-3-ACP (MNXM8813; seedM:cpd16957)

The same reaction in each source database:
- ModelSEED rxn13443 (Cyclopropylation-1-for-keto-meroacid-1; CY1KMER1): S-Adenosyl-L-methionine + keto-meroacid-3-ACP = S-Adenosyl-homocysteine + H+ + cis-cyclopropane-keto-meroacid-1-ACP
